Pathway: selenocysteinyl-tRNA(Sec) biosynthesis
Organism: Pyrobaculum calidifontis (strain DSM 21063 / JCM 11548 / VA1)

Class: Aminoacyl-tRNA biosynthesis

Sub-pathway: L-seryl-tRNA(Sec) from L-serine and tRNA(Sec)
Step 1 of 1: Serine--tRNA ligase, gene serS (Pcal_1802), UniProt A3MX52, EC 6.1.1.11
  tRNA(Ser) + L-serine + ATP = L-seryl-tRNA(Ser) + AMP + diphosphate + H(+) [RHEA:12292]
  tRNA(Sec) + L-serine + ATP = L-seryl-tRNA(Sec) + AMP + diphosphate + H(+) [RHEA:42580]
  Location: Cytoplasm
  Evidence for the pathway: by sequence model
